CHP1: innate immunity interactions
Curated in InnateDB. Organism: Homo sapiens.

- SLC9A1 interacts with CHP1 (physical association). affinity chromatography technology, PMID 8901634; affinity chromatography technology, PMID 11350981; affinity chromatography technology, PMID 12576672; pull down, PMID 8901634; two hybrid, PMID 11696366
- SLC9A1 physically interacts with CHP1 (physical interaction). pull down, PMID 8901634; far western blotting, PMID 11350981; pull down, PMID 12576672